References for The Sea Anemone Peptide Toxin, Class 1 (BgK) Family (TC 8.B.14)

Braud, S., P. Belin, J. Dassa, L. Pardo, G. Mourier, A. Caruana, B.T. Priest, P. Dulski, M.L. Garcia, A. Ménez, J.C. Boulain, and S. Gasparini. (2004). BgK, a disulfide-containing sea anemone toxin blocking K+ channels, can be produced in Escherichia coli cytoplasm as a functional tagged protein. Protein Expr Purif 38: 69-78.
Costa, E.T., G.F. Barnabé, M. Li, A.A. Dias, T.R. Machado, P.F. Asprino, F.P. Cavalher, E.N. Ferreira, M. Del Mar Inda, M.H. Nagai, B. Malnic, M.L. Duarte, K.R. Leite, A.C. de Barros, D.M. Carraro, R. Chammas, H.A. Armelin, W. Cavenee, F. Furnari, and A.A. Camargo. (2015). Intratumoral heterogeneity of ADAM23 promotes tumor growth and metastasis through LGI4 and nitric oxide signals. Oncogene 34: 1270-1279.
Jouiaei, M., K. Sunagar, A. Federman Gross, H. Scheib, P.F. Alewood, Y. Moran, and B.G. Fry. (2015). Evolution of an ancient venom: recognition of a novel family of cnidarian toxins and the common evolutionary origin of sodium and potassium neurotoxins in sea anemone. Mol Biol Evol 32: 1598-1610.
Kolesova, Y.S., Y.Y. Stroylova, E.E. Maleeva, A.M. Moysenovich, D.V. Pozdyshev, V.I. Muronetz, and Y.A. Andreev. (2023). Modulation of TRPV1 and TRPA1 Channels Function by Sea Anemones'' Peptides Enhances the Viability of SH-SY5Y Cell Model of Parkinson''s Disease. Int J Mol Sci 25:.
Lancaster, E., E. Burnor, J. Zhang, and E. Lancaster. (2019). ADAM23 is a negative regulator of K1.1/K1.4 potassium currents. Neurosci Lett 704: 159-163. [Epub: Ahead of Print]
Menny, A., M.V. Lukassen, E.C. Couves, V. Franc, A.J.R. Heck, and D. Bubeck. (2021). Structural basis of soluble membrane attack complex packaging for clearance. Nat Commun 12: 6086.
Minagawa, S., M. Ishida, Y. Nagashima, and K. Shiomi. (1998). Primary structure of a potassium channel toxin from the sea anemone Actinia equina. FEBS Lett. 427: 149-151.
Ohnishi, J., E. Ohnishi, M. Jin, W. Hirano, D. Nakane, H. Matsui, A. Kimura, H. Sawa, K. Nakayama, H. Shibuya, K. Nagashima, and T. Takahashi. (2001). Cloning and characterization of a rat ortholog of MMP-23 (matrix metalloproteinase-23), a unique type of membrane-anchored matrix metalloproteinase and conditioned switching of its expression during the ovarian follicular development. Mol Endocrinol 15: 747-764.
Planchon, D., E. Rios Morris, M. Genest, F. Comunale, S. Vacher, I. Bièche, E.V. Denisov, L.A. Tashireva, V.M. Perelmuter, S. Linder, P. Chavrier, S. Bodin, and C. Gauthier-Rouvière. (2018). MT1-MMP targeting to endolysosomes is mediated by upregulation of flotillins. J Cell Sci 131:.
Rangaraju, S., K.K. Khoo, Z.P. Feng, G. Crossley, D. Nugent, I. Khaytin, V. Chi, C. Pham, P. Calabresi, M.W. Pennington, R.S. Norton, and K.G. Chandy. (2010). Potassium channel modulation by a toxin domain in matrix metalloprotease 23. J. Biol. Chem. 285: 9124-9136.